Vidutolimod (USAN/INN)
KEGG drug D12936

Properties:
Formula: C297H363N138O178P29
Exact mass: 9607.5986
Mol weight: 9612.12
Type: Nucleotide Antisense oligonucleotide
Sequence: (3'-5') d(GGGGGGGGGG GACGATCGTC GGGGGGGGGG)

Efficacy:
Antineoplastic, Toll-like receptor agonist

Targets:
TLR9 (CD289)

Pathways of the targets:
Toll-like receptor signaling pathway (hsa04620)

Classification:
Target-based classification of drugs > Signaling molecules and receptors > Pattern recognition receptors > Toll-like receptors > TLR9 (CD289)

Cross-references:
CAS: 147063-80-7
PubChem: 497621349
